microRNA: hsa-miR-4446-3p
Species: Homo sapiens
Database: miRTarBase
Content: experimentally tested microRNA to target interactions; genes are those of the organism named

Weak evidence from HITS-CLIP, PMID 19536157 (5):
DNAAF9, NFASC, NLGN1, PTGS1, RAC3

Weak evidence from HITS-CLIP, PMID 23313552 (8):
ARHGEF18, MNT, PCP4L1, GATAD2B, NLK, PHLDA2, SERPINH1, SPTBN2

Weak evidence from HITS-CLIP, PMID 23824327 (4):
- CABP7 (calcium binding protein 7)
- UFD1 (ubiquitin recognition factor in ER associated degradation 1)
- LLGL1 (LLGL scribble cell polarity complex component 1)
- ZNF281 (zinc finger protein 281)

Weak evidence from PAR-CLIP, PMID 20371350 (4):
ZNF703, ZCCHC14, MRPL17, SAMD4B

Weak evidence from PAR-CLIP, PMID 21572407 (2):
- PRELID1 (PRELI domain containing 1)
- PRORP (protein only RNase P catalytic subunit)

Weak evidence from PAR-CLIP, PMID 22012620 (4):
- PLAG1 (PLAG1 zinc finger)
- ANXA11 (annexin A11)
- PODXL (podocalyxin like)
- ZNF704 (zinc finger protein 704)

Weak evidence from PAR-CLIP, PMID 22100165 (1):
LAPTM5

Weak evidence from PAR-CLIP, PMID 22291592 (1):
DRP2

Weak evidence from PAR-CLIP, PMID 23446348 (5):
CDK2, CTC1, E2F1, ORC5, ZBTB39

Weak evidence from PAR-CLIP, PMID 23592263 (18):
CDCA8, NDOR1, MAP3K9, PCSK9, MYL12A, PRRC2B, UBXN2B, CHAC1, AMOTL2, XRCC6, DDX6, BCL7B, STK11, RHOA, HMOX1, TMEM109, TMEM91, MLEC

Weak evidence from PAR-CLIP, PMID 26701625 (27):
ADM2, ASGR2, C22orf39, CBX6, CDC37, CELF1, FGF19, FOSL1, FOXK1, FSCN1, HIC2, HIF1AN, KCNH2, LARP1, MAFG, MAP4, MBD3, NAA40, NRBP1, PEX26, PLCD1, PTPA, REXO1, SOCS7, XPC,
ZBTB46, ZC3H7B

Weak evidence from PAR-CLIP, PMID 27292025 (5):
IFITM3, KLF13, TBC1D28, MCRIP2, EIF5AL1
